Organisms with evidence: Arabidopsis thaliana
Source: PlantCyc 17.0

Steps:
1. H+ + 2 pyruvate => (S)-2-acetolactate + CO2 (EC 2.2.1.6)
   enzyme: acetolactate synthase [Arabidopsis thaliana], encoded by AT3G48560; evidence: PMID 7767237, 16594052. Note: Acetolactate synthase is the first common enzyme in the biosynthetic pathways of branched-chain amino acids leucine, isoleucine and valine. It is feedback inhibited by the end products leucine, isoleucine and valine. The enzyme is also the target of three classes of herbicides. Point mutations of the enzyme have been isolated and the plants were shown to be herbicide resistant. The sequence of the enzyme is highly conserved in bacteria, yeast and higher plants. The Arabidopsis protein sequence has a chloroplast transit peptide.
2. (S)-2-acetolactate + NADPH + H+ => (2R)-2,3-dihydroxy-3-methylbutanoate + NADP+ (EC 1.1.1.86)
   no enzyme is linked to this step in the database
3. (2R)-2,3-dihydroxy-3-methylbutanoate => 3-methyl-2-oxobutanoate + H2O (EC 4.2.1.9)
   no enzyme is linked to this step in the database
4. L-glutamate + 3-methyl-2-oxobutanoate <=> L-valine + 2-oxoglutarate (EC 2.6.1.42)
   enzyme: branched-chain-amino-acid transaminase [Arabidopsis thaliana], encoded by Atbact-5 (AT5G65780); located in chloroplast; evidence: PMID 12068099. Note: Atbcat-2 (AT1G10070), Atbcat-3 (AT3G49680) and Atbcat-5 (AT5G65780) each encodes a chloroplast branched-chain amino acid aminotransferase. They can complement the yeast leu/iso-leu/val auxotrophy mutant. The location of the enzymes in chloroplast suggested their roles in branched-chain amino acid biosynthesis.
   enzyme: branched-chain amino acid aminotransferase [Arabidopsis thaliana], encoded by Atbcat-2 (AT1G10070); located in chloroplast; evidence: PMID 12068099. Note: Atbcat-2 (AT1G10070), Atbcat-3 (AT3G49680) and Atbcat-5 (AT5G65780) each encodes a chloroplast branched-chain amino acid aminotransferase. They can complement the yeast leu/iso-leu/val auxotrophy mutant. The location of the enzymes in chloroplast suggested their roles in branched-chain amino acid biosynthesis.
   enzyme: branched chain amino acid transaminase [Hordeum vulgare], gene not recorded; inhibited by (3S)-3-methyl-2-oxopentanoate, 4-methyl-2-oxopentanoate, 3-methyl-2-oxobutanoate
   enzyme: branched-chain amino acid aminotransferase [Arabidopsis thaliana], encoded by Atbcat-3 (AT3G49680); located in chloroplast; evidence: PMID 18162591, 12068099. Note: Atbcat-2 (AT1G10070), Atbcat-3 (AT3G49680) and Atbcat-5 (AT5G65780) each encodes a chloroplast branched-chain amino acid aminotransferase. They can complement the yeast leu/iso-leu/val auxotrophy mutant. The location of the enzymes in chloroplast suggested their roles in branched-chain amino acid biosynthesis.
   enzyme: branched-chain amino acid aminotransferase [Arabidopsis thaliana], encoded by Atbcat-1 (AT1G10060); located in mitochondrion; evidence: PMID 15821880, 12068099. Note: Atbcat-1 (AT1G10060) encodes a mitochondrial branched-chain amino acid aminotransferase. It can complement the yeast leu/iso-leu/val auxotrophy mutant. The location of the enzyme in mitochondria suggested its role in branched-chain amino acid degradation. In-vitro assay of purified recombinant Atbcat-1 indicated the enzyme is capable degrade all three branched-chain amino acids. It has highest substrate affinity towards isoleucine, followed by leucine then valine.

Genes (5): AT3G48560, Atbact-5, Atbcat-2, Atbcat-3, Atbcat-1

Pathway name: L-valine biosynthesis

Identifier: VALSYN-PWY
Pathway class: L-valine Biosynthesis
Part of: superpathway of branched chain amino acid biosynthesis; superpathway of isoleucine and valine biosynthesis
Linked pathways: 3-methyl-2-oxobutanoate -> L-leucine biosynthesis
References: PMID 7767237, 16594052, 12068099

Summary:
All three branched-chain amino acids, leucine, isoleucine and valine, are essential amino acids, which human and animals must obtain from their diet. The biosynthesis pathways in plants are largely inferred from microbial pathways. Valine and leucine are both derived from pyruvate. Their biosynthesis shares the same initial steps. On the other hand, isoleucine is derived from threonine. However, the isoleucine biosynthesis pathway is almost parallel to valine biosynthesis, except for its first step which involves a threonine deaminase. These two pathways share four common enzymes, each enzyme has dual substrate specificity. Many steps in the branched-chain amino acid biosynthesis pathways are commercially significant targets for herbicides. They include threonine deaminase, acetolactate synthase, and ketol-acid reductoisomerase. This pathway occurs in plastids.
